# XYT528B
Type: synthetic organic

Targets:
1. GPBA receptor [Gpbar1] (agonist; pEC50 5.6; mouse; PMID 34406006)
2. GPBA receptor [GPBAR1] (agonist; pEC50 7.1; human; PMID 34406006)